Mur regulon
Rhizobium sp. NGR234, RegPrecise 3

Biological process: Manganese homeostasis
Effector: Iron ion, (Fe2+)
Regulator family: FUR
Regulator locus tag: NGR_c31010
Regulog: Mur - Rhizobiales
Regulator type: Transcription factor
Regulation mode: repressor
Size: 4 genes in 1 operons
Method: comparative genomics reconstruction; positions are relative to the first gene's start codon

Regulated operons:
- sitA-sitB-sitC-sitD. Site: GTTGCAAATGGTTCTCATG at -82 (score 5). Genes: sitA (NGR_c31020): Manganese ABC transporter, periplasmic-binding protein SitA; sitB (NGR_c31030): Manganese ABC transporter, ATP-binding protein SitB; sitC (NGR_c31040): Manganese ABC transporter, inner membrane permease protein SitC; sitD (NGR_c31050): Manganese ABC transporter, inner membrane permease protein SitD.
